EC 2.7.1.94: acylglycerol kinase (BRENDA) (part 2 of 2)
Reaction: ATP + acylglycerol = ADP + acyl-sn-glycerol 3-phosphate

Protein in Rattus norvegicus: a single enzyme may function as diacylglycerol kinase and as monoacylglycerol kinase [Bishop 1980]; isozyme beta [Sato 2016]
Substrates and products in Rattus norvegicus: increasing activity in the order: 1-monoacylglycerol, 2-monoacylglycerol, 1,2-diacylglycerol [Bishop 1980]; when saturated fatty acids are present the order of decreasing activity varies directly with increasing chain length for C10 to C20 [Bishop 1980]; a single enzyme may function as diacylglycerol and monoacylglycerol kinase [Bishop 1980]; ATP + acylglycerol -> ADP + acyl-sn-glycerol 3-phosphate (the enzyme acts on both 1- and 2-acylglycerols, substrate specificity, overview) [Sato 2016]; in addition to its main activity, phosphorylation of 1,2-diacyl-sn-glycerol to 1,2-diacyl-sn-glycerol 3-phosphate, EC 2.7.1.107, the enzyme also shows acylglycerol kinase activity, EC 2.7.1.94. The 2-MGK activity is very low [Sato 2016]
Cofactors in Rattus norvegicus: ATP [Sato 2016]
Metals and ions in Rattus norvegicus: Mg2+ (required) [Sato 2016]
Function in Rattus norvegicus: evolution (comprehensive analysis on the 1-monoacylglycerol kinase (1-MGK) and 2-monoacylglycerol kinase (2-MGK) activities of ten diacylglyceol kinase (DGK) isozymes, EC 2.7.1.107, from different organisms. Type I (alpha, beta, and gamma), type II (delta, eta, and kappa) and type III (epsilon) DGKs have 7.9-19.2% 2-MGK activity compared to their DGK activities, whereas their 1-MGK activities are below 3.0%. Both the 1-MGK and 2-MGK activities of the type IV DGKs (zeta and iota) are below 1% relative to their DGK activities. Type V DGKtheta has approximately 6% 1-MGK activity and below 2% 2-MGK activity compared to its DGK activity. Purified DGKtheta exhibits the same results, indicating that its 1-MGK activity is intrinsic. DGK isozymes are categorized into three types with respect to their 1-MGK and 2-MGK activities: those having (1) 2-MGK activity relatively stronger than their 1-MGK activity (types I-III), (2) only negligible 1-MGK and 2-MGK activities (type IV), and (3) 1-MGK activity stronger than its 2-MGK activity (type V). The 1-MGK activity of DGKtheta and the 2-MGK activity of DGKalpha are stronger than those of the acylglycerol kinase reported as 1-MGK and 2-MGK to date) [Sato 2016]; malfunction (presence or absence of 1-MGK and 2-MGK activities may be essential to the pathophysiological functions of each DGK isozyme) [Sato 2016]
Source tissue in Rattus norvegicus: brain [Bishop 1980]
pH optimum in Rattus norvegicus: 7.4-7.5 [Bishop 1980]; 7.2 (assay at) [Sato 2016]
Temperature optimum in Rattus norvegicus: 30 °C (assay at) [Sato 2016]
Cloning in Rattus norvegicus: recombinant expression of rat p3×FLAG-CMV-DGK isozyme beta in COS-7 cells [Sato 2016]
Names used in Rattus norvegicus: 1-MGK [Sato 2016]; 1-monoacylglycerol kinase [Sato 2016]; 2-MGK [Sato 2016]; 2-monoacylglycerol kinase [Sato 2016]; cf. EC 2.7.1.107 [Sato 2016]

Protein in Mus musculus: studied in [Bektas 2005]; Agk (Q9ESW4) [Sato 2016, Hu 2019]
Natural substrates and products in Mus musculus: the enzyme modulates cross talk with EGFR in prostate cancer cells, enzyme regulates the synthesis of the bioactive phospholipids lysophosphatidic acid and phosphatidic acid, activation of extracellular signal related kinase 1 and 2, thus being involved in pathenogenesis of cancer via enhanced cell proliferation [Bektas 2005]; ATP + acylglycerol -> ADP + acyl-sn-glycerol 3-phosphate [Sato 2016]; ATP + monoacylglycerol -> ADP + lysophosphatidic acid [Hu 2019]
Substrates and products in Mus musculus: ATP + diacylglycerol -> ADP + phosphatidic acid (product: i.e. diacyl-glycerol 3-phosphate) [Bektas 2005]; ATP + monoacylglycerol -> ADP + lysophosphatidic acid (product: i.e. acyl-sn-glycerol 3-phosphate) [Bektas 2005]; ATP + PTEN protein -> ADP + phosphorylated PTEN protein [Hu 2019]
Cofactors in Mus musculus: ATP [Bektas 2005, Sato 2016]
Metals and ions in Mus musculus: Mg2+ (required) [Sato 2016]
Function in Mus musculus: physiological function (the enzyme is required for CD8+ T cell expansion, antitumor function and regulates CD8+ T cell glycolysis and activation of phosphatidylinositol-3-OH kinase-mammalian target of rapamycin. Enzyme-triggered PTEN inactivation promotes a CD8+ T cell metabolic switch) [Hu 2019]
Localisation in Mus musculus: mitochondrion [Bektas 2005, Sato 2016]
Source tissue in Mus musculus: culture condition:CD8+ cell [Hu 2019]; T-lymphocyte [Hu 2019]
pH optimum in Mus musculus: 7.2 (assay at) [Sato 2016]
Temperature optimum in Mus musculus: 30 °C (assay at) [Sato 2016]
Cloning in Mus musculus: DNA and amino acid sequence determination and analysis [Bektas 2005]; recombinant expression of His6-tagged enzyme AGK from vector pSF-CMV-NH2-His-EKT3 in COS-7 cells [Sato 2016]
Purification in Mus musculus: recombinant murine His6-tagged enzyme AGK from COS-7 cells by nickel affinity chromatography [Sato 2016]
Names used in Mus musculus: AGK [Bektas 2005, Sato 2016, Hu 2019]; acylglycerol kinase [Sato 2016]

Protein in Sus scrofa: isozyme alpha [Sato 2016]
Substrates and products in Sus scrofa: ATP + acylglycerol -> ADP + acyl-sn-glycerol 3-phosphate (the enzyme acts on both 1- and 2-acylglycerols, substrate specificity, overview) [Sato 2016]; in addition to its main activity, phosphorylation of 1,2-diacyl-sn-glycerol to 1,2-diacyl-sn-glycerol 3-phosphate, EC 2.7.1.107, the enzyme also shows acylglycerol kinase activity, EC 2.7.1.94. The 2-MGK activity is very low [Sato 2016]
Cofactors in Sus scrofa: ATP [Sato 2016]
Metals and ions in Sus scrofa: Mg2+ (required) [Sato 2016]
Function in Sus scrofa: evolution (comprehensive analysis on the 1-monoacylglycerol kinase (1-MGK) and 2-monoacylglycerol kinase (2-MGK) activities of ten diacylglyceol kinase (DGK) isozymes, EC 2.7.1.107, from different organisms. Type I (alpha, beta, and gamma), type II (delta, eta, and kappa) and type III (epsilon) DGKs have 7.9-19.2% 2-MGK activity compared to their DGK activities, whereas their 1-MGK activities are below 3.0%. Both the 1-MGK and 2-MGK activities of the type IV DGKs (zeta and iota) are below 1% relative to their DGK activities. Type V DGKtheta has approximately 6% 1-MGK activity and below 2% 2-MGK activity compared to its DGK activity. Purified DGKtheta exhibits the same results, indicating that its 1-MGK activity is intrinsic. DGK isozymes are categorized into three types with respect to their 1-MGK and 2-MGK activities: those having (1) 2-MGK activity relatively stronger than their 1-MGK activity (types I-III), (2) only negligible 1-MGK and 2-MGK activities (type IV), and (3) 1-MGK activity stronger than its 2-MGK activity (type V). The 1-MGK activity of DGKtheta and the 2-MGK activity of DGKalpha are stronger than those of the acylglycerol kinase reported as 1-MGK and 2-MGK to date) [Sato 2016]; malfunction (presence or absence of 1-MGK and 2-MGK activities may be essential to the pathophysiological functions of each DGK isozyme) [Sato 2016]
pH optimum in Sus scrofa: 7.2 (assay at) [Sato 2016]
Temperature optimum in Sus scrofa: 30 °C (assay at) [Sato 2016]
Cloning in Sus scrofa: recombinant expression of pig p3×FLAG-CMV-DGK isozyme alpha in COS-7 cells [Sato 2016]
Names used in Sus scrofa: 1-MGK [Sato 2016]; 1-monoacylglycerol kinase [Sato 2016]; 2-MGK [Sato 2016]; 2-monoacylglycerol kinase [Sato 2016]; cf. EC 2.7.1.107 [Sato 2016]

Protein in Escherichia coli: studied in [Pieringer 1965]
Substrates and products in Escherichia coli: ATP + 1,2-dipalmitoylglycerol -> ADP + 1,2-dipalmitoylglycerol 3-phosphate (product: product identified as alpha-phosphatidic acid) [Pieringer 1965]; ATP + 1-palmitoylglycerol -> ADP + 1-palmitoylglycerol 3-phosphate [Pieringer 1965]
Metals and ions in Escherichia coli: Ca2+ (requirement for divalent cation is best fulfilled by Mg2+. Mn2+, Zn2+ and Ca2+, in that order are fair to poor substitutes for Mg2+) [Pieringer 1965]; Mg2+ (required) [Pieringer 1965]; Mg2+ (requirement for divalent cation is best fulfilled by Mg2+. Mn2+, Zn2+ and Ca2+, in that order are fair to poor substitutes for Mg2+, optimal concentration of Mg2+ is 0.03 M) [Pieringer 1965]; Mn2+ (requirement for divalent cation is best fulfilled by Mg2+. Mn2+, Zn2+ and Ca2+, in that order are fair to poor substitutes for Mg2+) [Pieringer 1965]; Zn2+ (requirement for divalent cation is best fulfilled by Mg2+. Mn2+, Zn2+ and Ca2+, in that order are fair to poor substitutes for Mg2+) [Pieringer 1965]
Activators (+) in Escherichia coli: Cutsum (no absolute requirement, optimal concentration: 0.1%) [Pieringer 1965]
Localisation in Escherichia coli: particle-bound [Pieringer 1965]
pH optimum in Escherichia coli: 7 [Pieringer 1965]
pH range in Escherichia coli: 6.5-7.5 (about 35% of maximal activity at pH 6.5 and pH 7.5) [Pieringer 1965]

Protein in Oryctolagus cuniculus: identity of diacylglycerol kinase and monoacylglycerol kinase is established by employing purified enzyme and immunospecific antibody [Kanoh 1996]
Localisation in Oryctolagus cuniculus: cytosol [Kanoh 1996]; microsome [Kanoh 1996]
Source tissue in Oryctolagus cuniculus: brain [Kanoh 1996]

Protein in Cavia porcellus: studied in [Pieringer 1962]
Localisation in Cavia porcellus: microsome [Pieringer 1962]
Source tissue in Cavia porcellus: brain [Pieringer 1962]

Protein in Escherichia coli B / ATCC 11303: studied in [Pieringer 1965]
Substrates and products in Escherichia coli B / ATCC 11303: ATP + 1,2-dipalmitoylglycerol -> ADP + 1,2-dipalmitoylglycerol 3-phosphate (product: product identified as alpha-phosphatidic acid) [Pieringer 1965]; ATP + 1-palmitoylglycerol -> ADP + 1-palmitoylglycerol 3-phosphate [Pieringer 1965]

References:
[Pieringer 1962] Pieringer, R.A.; Hokin, L.E. Biosynthesis of lysophosphatidic acid from monoglyceride and adenosine triphosphate (1962), J. Biol. Chem., 237, 653-658.
[Pieringer 1965] Pieringer, R.A.; Kunnes, R.S. The biosynthesis of phosphatidic acid and lysophosphatidic acid by glyceride phosphokinase pathways in escherichia coli (1965), J. Biol. Chem., 240, 2833-2838.
[Bishop 1980] Bishop, H.H.; Strickland, K.P. Comparisons of monoacylglycerols and diacylglycerols of varying fatty acid composition as substrates for the acylglycerol kinase(s) of rat brain (1980), Lipids, 15, 285-291.
[Kanoh 1996] Kanoh, H.; Iwatam T.; Ono, T.; Suzuki, T. Immunological characterization of sn-1,2-diacylglycerol and sn-2-monoacylglycerol kinase from pig brain (1996), J. Biol. Chem., 261, 5598-5602.
[Bektas 2005] Bektas, M.; Payne, S.G.; Liu, H.; Goparaju, S.; Milstien, S.; Spiegel, S. A novel acylglycerol kinase that produces lysophosphatidic acid modulates cross talk with EGFR in prostate cancer cells (2005), J. Cell. Biol., 169, 801-811.
[Sato 2016] Sato, Y.; Murakami, C.; Yamaki, A.; Mizuno, S.; Sakai, H.; Sakane, F. Distinct 1-monoacylglycerol and 2-monoacylglycerol kinase activities of diacylglycerol kinase isozymes (2016), Biochim. Biophys. Acta, 1864, 1170-1176.
[Hu 2019] Hu, Z.; Qu, G.; Yu, X.; Jiang, H.; Teng, X.L.; Ding, L.; Hu, Q.; Guo, X.; Zhou, Y.; Wang, F.; Li, H.B.; Chen, L.; Jiang, J.; Su, B.; Liu, J.; Zou, Q. Acylglycerol kinase maintains metabolic state and immune responses of CD8+ T cells (2019), Cell Metab., 30, 290-302.e5 .